A KEGG ortholog group

Reactions catalysed
dTDP-4-deoxy-4-thio-alpha-D-digitoxose + Calicheamicin T0 <=> dTDP + 4-Deoxy-4-thio-alpha-D-digitoxosyl-calicheamicin T0 (R11418)

Pathways
Biosynthesis of enediyne antibiotics (map01059)
Metabolic pathways (map01100)
Biosynthesis of secondary metabolites (map01110)

Modules
Calicheamicin biosynthesis, calicheamicinone => calicheamicin (M00833)

Functional classification
KEGG Orthology (KO) > Brite Hierarchies > Protein families: metabolism > Polyketide biosynthesis proteins
Polyketide biosynthesis proteins > Polyketide tailoring proteins > Glycosyltransferase

This ortholog is calicheamicin 4-deoxy-4-thio-alpha-D-digitoxosyltransferase.
KEGG ortholog K21260
Symbol: calG2
EC: 2.4.1.-

Cross-references
COG: COG1819
CAZy: GT1

References
Ahlert J et al. The calicheamicin gene cluster and its iterative type I enediyne PKS. Science 297:1173-6 (2002) doi:10.1126/science.1072105
Zhang C et al. Biochemical and structural insights of the early glycosylation steps in calicheamicin biosynthesis. Chem Biol 15:842-53 (2008) doi:10.1016/j.chembiol.2008.06.011
